isopenicillin-N synthase
KEGG ortholog K04126
Symbol: PCBC
EC: 1.21.3.1

Reactions catalysed:
  delta-(L-2-Aminoadipyl)-L-cysteinyl-D-valine + Oxygen <=> Isopenicillin N + 2 H2O (R04872)

Pathways:
  Penicillin and cephalosporin biosynthesis (map00311)
  Metabolic pathways (map01100)
  Biosynthesis of secondary metabolites (map01110)

Modules:
  Penicillin biosynthesis, aminoadipate + cycteine + valine => penicillin (M00672)
  Cephamycin C biosynthesis, aminoadipate + cycteine + valine => cephamycin C (M00673)

Functional classification:
  KEGG Orthology (KO) > Brite Hierarchies > Protein families: metabolism > Polyketide biosynthesis proteins
  Enzymes > 1. Oxidoreductases > 1.21  Catalysing the reaction X-H + Y-H = X-Y > 1.21.3  With oxygen as acceptor > 1.21.3.1  isopenicillin-N synthase
  Polyketide biosynthesis proteins > Nonribosomal peptide tailoring proteins > Others

Cross-references:
  GO: 0016216

References:
  Roach PL et al. Crystal structure of isopenicillin N synthase is the first from a new structural family of enzymes. Nature 375:700-4 (1995) PMID:7791906
